RHEA:46092: (25R)-cholest-5-ene-3beta,26-diol + 2 reduced [adrenodoxin] + O2 + 2 H(+) = (25R)-3beta-hydroxy-5-cholesten-26-al + 2 oxidized [adrenodoxin] + 2 H2O

Left side:
- (25R)-cholest-5-ene-3beta,26-diol [(25R)-cholest-5-ene-3β,26-diol]: CHEBI:76591; formula C27H46O2, charge 0; SMILES C[C@@H](CO)CCC[C@@H](C)[C@H]1CC[C@H]2[C@@H]3CC=C4C[C@@H](O)CC[C@]4(C)[C@H]3CC[C@]12C
- O2 [dioxygen]: CHEBI:15379; formula O2, charge 0; SMILES O=O
- 2 x reduced [adrenodoxin]: GENERIC:9998; reactive part [2Fe-2S](1+) (CHEBI:33738)
- 2 x H(+) [hydron]: CHEBI:15378; formula H, charge 1; SMILES [H+]
Right side:
- (25R)-3beta-hydroxy-5-cholesten-26-al [(25R)-3β-hydroxycholest-5-en-26-al]: CHEBI:86096; formula C27H44O2, charge 0; SMILES C[C@H](CCC[C@@H](C)C=O)[C@H]1CC[C@H]2[C@@H]3CC=C4C[C@@H](O)CC[C@]4(C)[C@H]3CC[C@]12C
- 2 x oxidized [adrenodoxin]: GENERIC:9999; reactive part [2Fe-2S](2+) (CHEBI:33737)
- 2 x H2O [water]: CHEBI:15377; formula H2O, charge 0; SMILES O
Reaction SMILES (left to right): [H][C@@]12C/C=C3/C[C@@H](O)CC[C@]3(C)[C@@]1([H])CC[C@@]1(C)[C@@]2([H])CC[C@]1([H])[C@H](C)CCC[C@@H](C)CO.S1[Fe]S[Fe+]1.S1[Fe]S[Fe+]1.O=O.[H+].[H+]>>[H]C(=O)[C@H](C)CCC[C@@H](C)[C@@]1([H])CC[C@@]2([H])[C@]3([H])C/C=C4/C[C@@H](O)CC[C@]4(C)[C@@]3([H])CC[C@@]21C.S1[Fe+]S[Fe+]1.S1[Fe+]S[Fe+]1.[H]O[H].[H]O[H]
Status: approved, chemically balanced.

Enzymes curated in Swiss-Prot (4 proteins, 4 organisms):
- Homo sapiens (Human): CYP27A1, Sterol 26-hydroxylase, mitochondrial (Q02318; physiological direction left-to-right; experimental; PMID:12077124, PMID:9660774)
- Mus musculus (Mouse): Cyp27a1, Sterol 26-hydroxylase, mitochondrial (Q9DBG1; physiological direction left-to-right; by similarity)
- Oryctolagus cuniculus (Rabbit): CYP27A1, Sterol 26-hydroxylase, mitochondrial (P17177; physiological direction left-to-right; by similarity)
- Rattus norvegicus (Rat): Cyp27a1, Sterol 26-hydroxylase, mitochondrial (P17178; physiological direction left-to-right; by similarity)

Literature: PMID:9660774
